chlorpyrifos-methyl
Mus musculus, Comparative Toxicogenomics Database, MeSH C007031

Chlorpyrifos-methyl results in decreased activity of protein:
- Cnr1 (PMID 12243867)

Chlorpyrifos-methyl results in decreased methylation of gene:
- H19 (PMID 23125134)

Chlorpyrifos-methyl results in increased methylation of gene:
- H19 (PMID 23125134)

Interactions in context:
- chlorpyrifos-methyl inhibits the reaction [CP 55244 binds to CNR1 protein] (PMID 12243867)
- chlorpyrifos-methyl binds to and results in increased activity of NR1I2 protein (PMID 33049310)
- chlorpyrifos-methyl binds to and results in increased activity of PPARG protein (PMID 33049310)
